EC 2.7.7.41: phosphatidate cytidylyltransferase (BRENDA) (part 2 of 3)
Reaction: CTP + phosphatidate = diphosphate + CDP-diacylglycerol

Kopka, J.; Ludewig, M.; Mueller-Roeber, B. Complementary DNAs encoding eukaryotic-type cytidine-5'-diphosphate-diacylglycerol synthases of two plant species (1997), Plant Physiol., 113, 997-1002.
Organisms: Arabidopsis thaliana, Solanum tuberosum
Substrates and products: CTP + phosphatidate -> diphosphate + CDPdiacylglycerol [Solanum tuberosum, Arabidopsis thaliana]
Localisation: membrane (the enzyme contains eight predicted transmembrane-spanning domains) [Solanum tuberosum, Arabidopsis thaliana]
Source tissue: root [Solanum tuberosum]; shoot [Solanum tuberosum]
Subunits: x * 49100, calculation from nucleotide sequence [Solanum tuberosum]; x * 48600, calculation from nucleotide sequence [Arabidopsis thaliana]
Molecular weight: 48600 Da (x * 48600, calculation from nucleotide sequence) [Arabidopsis thaliana]; 49100 Da (x * 49100, calculation from nucleotide sequence) [Solanum tuberosum]
Cloning: expression in Escherichia coli. Fusion protein of glutathione S-transferase and residues 108 to 424 of the Solanum tuberosum enzyme is produced by Escherichia coli cells transformed with the isopropyl-beta-galactopyranoside inducible plasmid pGEXstCD1 [Solanum tuberosum]

Saito, S.; Goto, K.; Tonosaki, A.; Kondo, H. Gene cloning and characterization of CDP-diacylglycerol synthase from rat brain (1997), J. Biol. Chem., 272, 9503-9509.
Organisms: Rattus norvegicus
Protein: Cds1 (O35052)
Substrates and products: CTP + 1,2-dioleoyl-sn-glycerol 3-phosphate -> diphosphate + CDP-1,2-dioleoylglycerol; CTP + 1-stearoyl-2-arachidonoyl phosphatidic acid -> diphosphate + CDP-1-stearoyl-2-arachidonoylglycerol; CTP + phosphatidate -> diphosphate + CDPdiacylglycerol (the enzyme prefers 1-stearoyl-2-arachidonoyl phosphatidic acid as substrate. Little or no activity is detected towards phosphatidic acids containing saturated fatty acyl groups in both the sn-1 and sn-2 positions)
Inhibitors (-): phosphatidylinositol 4,5-bisphosphate (strong)
KM: 0.102 mM for 1-stearoyl-2-arachidonoyl-sn-glycero-3-phosphate (pH 7.5, 30°C); 0.114 mM for 1,2-dioleoyl-sn-glycerol 3-phosphate (pH 7.5, 30°C); 0.138 mM for phosphatidic acid (pH 7.5, 30°C)
Localisation: membrane (the enzyme is mainly localized in close association with the membrane of the endoplasmic reticulum of the transfected cells. Several possible membrane-spanning regions)
Source tissue: brain; cerebellar Purkinje cell; photoreceptor (inner segment of); pineal gland; spermatid; spermatocyte (postmitotic)

Shen, H.; Heacock, P.N.; Clancey, C.J.; Dowhan, W. The CDS1 gene encoding CDP-diacylglycerol synthase in Saccharomyces cerevisiae is essential for cell growth (1996), J. Biol. Chem., 271, 789-795.
Organisms: Saccharomyces cerevisiae
Protein: CDS1 (P38221)
Substrates and products: CTP + phosphatidate -> diphosphate + CDPdiacylglycerol
Variants: C102Y (mutation is the molecular basis for the inositol excretion phenotype)

Shen, H.; Dowhan, W. Regulation of phospholipid biosynthetic enzymes by the level of CDP-diacylglycerol synthase activity (1997), J. Biol. Chem., 272, 11215-11220.
Organisms: Saccharomyces cerevisiae
Natural substrates and products: CTP + phosphatidate -> diphosphate + CDPdiacylglycerol (regulation of phospholipid biosynthetic enzymes by the level of CDP-diacylglycerol synthase activity)
Substrates and products: CTP + phosphatidate -> diphosphate + CDPdiacylglycerol

Nishibori, A.; Kusaka, J.; Hara, H.; Umeda, M.; Matsumoto, K. Phosphatidylethanolamine domains and localization of phospholipid synthases in Bacillus subtilis membranes (2005), J. Bacteriol., 187, 2163-2174.
Organisms: Bacillus subtilis, Bacillus subtilis Marburg / DSM 10 / ATCC 6051
Natural substrates and products: CTP + phosphatidate -> diphosphate + CDP-diacylglycerol (involved in phospholipid synthesis) [Bacillus subtilis, Bacillus subtilis Marburg / DSM 10 / ATCC 6051]
Substrates and products: CTP + phosphatidate -> diphosphate + CDP-diacylglycerol [Bacillus subtilis, Bacillus subtilis Marburg / DSM 10 / ATCC 6051]
Localisation: membrane (colocalizes with phospholipids in the domains located in the septal membrane) [Bacillus subtilis]
Cloning: expressed as GFP-fusion protein [Bacillus subtilis]

Inglis-Broadgate, S.L.; Ocaka, L.; Banerjee, R.; Gaasenbeek, M.; Chapple, J.P.; Cheetham, M.E.; Clark, B.J.; Hunt, D.M.; Halford, S. Isolation and characterization of murine Cds (CDP-diacylglycerol synthase) 1 and 2 (2005), Gene, 356, 19-31.
Organisms: Mus musculus
Protein: Cds1 (P98191), Cds2 (Q99L43) (Cds1 (P98191): Cds1; Cds1; Cds2 (Q99L43): Cds2; Cds2)
Natural substrates and products: CTP + phosphatidate -> diphosphate + CDP-diacylglycerol (involved in the synthesis of phospholipids and of phosphatidylinositol 4,5-diphosphate, which plays an important role in phosphoinositide-mediated signallng pathways)
Substrates and products: CTP + phosphatidate -> diphosphate + CDP-diacylglycerol
Localisation: endoplasmic reticulum (associated to the membrane)
Source tissue: brain; eye; kidney (weak signal); expressed in all tissues examined; retina (expressed in photoreceptors but not in other layers of the retina); retina (ganglion cell layer and inner nuclear layer, not expressed in photoreceptors); smooth muscle; submaxillary gland (weak signal); testis; thyroid gland (weak signal)
Post-translational modification: different potential modification sites predicted from the deduced amino acid sequence
Subunits: x * 51300, calculated from the deduced amino acid sequence; x * 52900, calculated from the deduced amino acid sequence
Molecular weight: 51300 Da (x * 51300, calculated from the deduced amino acid sequence); 52900 Da (x * 52900, calculated from the deduced amino acid sequence)
pI: 6.6 (calculated from the deduced amino acid sequence); 7.62 (calculated from the deduced amino acid sequence)
Cloning: expressed in CHO-1 cells
Names used: two different enzymes termed Cds1 and Cds2 with different genetical localization and different expression pattern; phosphatidate cytidyltransferase 2

Jiang, Y.J.; Lu, B.; Xu, F.Y.; Gartshore, J.; Taylor, W.A.; Halayko, A.J.; Gonzalez, F.J.; Takasaki, J.; Choy, P.C.; Hatch, G.M. Stimulation of cardiac cardiolipin biosynthesis by PPARalpha activation (2004), J. Lipid Res., 45, 244-252.
Organisms: Mus musculus, Rattus norvegicus
Protein: male C57BL/6N x Sv/129 mice and peroxisome proliferator-activated receptor alpha (PPARalpha) null mice, mice fed ethyl-p-chlorophenoxyisobutyrate (clofibrate) for 14 days, activity is increased by 3-fold in normal mice fed clofibrate but not in PPARalpha null mice [Mus musculus]; cultured H9c2 cells [Rattus norvegicus]
Natural substrates and products: CTP + phosphatidate -> diphosphate + CDP-diacylglycerol (involved in the de novo biosynthesis of cardiolipin) [Mus musculus, Rattus norvegicus]
Substrates and products: CTP + phosphatidate -> diphosphate + CDP-diacylglycerol [Mus musculus, Rattus norvegicus]
Source tissue: H9c2 cell (embryonic heart myoblastic cells, cells grown in cell culture and treated with ethyl-p-chlorophenoxyisobutyrate (clofibrate), no effect of clofibrate on enzyme activity) [Rattus norvegicus]; heart [Mus musculus]

Mercade, A.; Sanchez, A.; Folch, J.M. Characterization and physical mapping of the porcine CDS1 and CDS2 genes (2007), Anim. Biotechnol., 18, 23-35.
Organisms: Sus scrofa
Substrates and products: CTP + phosphatidate -> diphosphate + CDP-diacylglycerol
Source tissue: testis (high expression of the gene CDS1 in testis)
Names used: CDP-diacylglycerol synthase; CDS

Laczko-Dobos, H.; Ughy, B.; Toth, S.Z.; Komenda, J.; Zsiros, O.; Domonkos, I.; Parducz, A.; Bogos, B.; Komura, M.; Itoh, S.; Gombos, Z. Role of phosphatidylglycerol in the function and assembly of Photosystem II reaction center, studied in a cdsA-inactivated PAL mutant strain of Synechocystis sp. PCC6803 that lacks phycobilisomes (2008), Biochim. Biophys. Acta, 1777, 1184-1194.
Organisms: Synechocystis sp.
Protein: strain PCC6803
Substrates and products: CTP + phosphatidate -> diphosphate + CDP-diacylglycerol
Variants: the cdsA-inactivated PAL mutant strain lacks phycobilisomes
Names used: CDP-diacylglycerol synthase; cytidine 5'-diphosphate diacylglycerol synthase

Shastri, S.; Zeeman, A.M.; Berry, L.; Verburgh, R.J.; Braun-Breton, C.; Thomas, A.W.; Gannoun-Zaki, L.; Kocken, C.H.; Vial, H.J. Plasmodium CDP-DAG synthase: an atypical gene with an essential N-terminal extension (2010), Int. J. Parasitol., 40, 1257-1268.
Organisms: Plasmodium falciparum
Protein: PF3D7_1409900 (Q8ILZ6)
Function: physiological function (enzyme can substitute for the corresponding enzyme in Plasmodium knowlesi. Both the C-terminal cytidylyltransferase domain and the N-terminal extension are essential to Plasmodium spp.)
Expression: the 78 kDa predicted protein is recovered as a 50 kDa conserved C-terminal cytidylyltransferase domain C-CDS and a 28 kDa fragment that corresponds to the long hydrophilic asparagine-rich N-terminal extension N-CDS. The two fragments are the processed forms of the 78 kDa pro-form that is encoded from a single transcript with no alternate translation start site for C-CDS
Localisation: membrane (peripheral membrane protein that is trafficked outside the parasite to the parasitophorous vacuole); vacuole (peripheral membrane protein that is trafficked outside the parasite to the parasitophorous vacuole)
Post-translational modification: proteolytic modification (the 78 kDa predicted protein is recovered as a 50 kDa conserved C-terminal cytidylyltransferase domain C-CDS and a 28 kDa fragment that corresponds to the long hydrophilic asparagine-rich N-terminal extension N-CDS. The two fragments are the processed forms of the 78 kDa pro-form that is encoded from a single transcript with no alternate translation start site for C-CDS)
Names used: CDS

Waugh, M.G.; Minogue, S.; Clayton, E.L.; Hsuan, J.J. CDP-diacylglycerol phospholipid synthesis in detergent-soluble, non-raft, membrane microdomains of the endoplasmic reticulum (2011), J. Lipid Res., 52, 2148-2158.
Organisms: Homo sapiens
Localisation: endoplasmic reticulum (cofractionation of enzyme and phosphatidylinositol synthase activities with cholesterol-poor, endoplasmic reticulum membranes. Enzymic activity localizes to endoplasmic reticulum membrane fragments containing calnexin and type III inositol (1,4,5)-trisphosphate receptors. CDP-diacylglycerol and phposphatidylinositol syntheses are restricted to a subfraction of the calnexin-positive endoplasmic reticulum)
Source tissue: A-431 cell

Serricchio, M.; Buetikofer, P. Phosphatidylglycerophosphate synthase associates with a mitochondrial inner membrane complex and is essential for growth of Trypanosoma brucei (2013), Mol. Microbiol., 87, 569-579.
Organisms: Trypanosoma brucei brucei, Trypanosoma brucei brucei 927 / 4 GUTat10.1 / TREU927
Protein: Tb07.8P12.300;Tb927.7.220 (Q57U32) [Trypanosoma brucei brucei, Trypanosoma brucei brucei 927 / 4 GUTat10.1 / TREU927]
Function: physiological function (CDS gene expression is essential in the bloodstream form of the parasite. A CDS conditional knockout shows morphological changes including a cell-cycle arrest due in part to kinetoplast segregation defects. The conditional knockout shows drastically altered lipid metabolism where reducing levels of phosphatidylinositol detrimentally impact on glycoylphosphatidylinositol biosynthesis. Expression of Trypanosoma brucei CDS gene complements a non-viable yeast CDS null strain) [Trypanosoma brucei brucei]
Names used: Tb927.7.220 [Trypanosoma brucei brucei]

DSouza, K.; Kim, Y.J.; Balla, T.; Epand, R.M. Distinct properties of the two isoforms of CDP-diacylglycerol synthase (2014), Biochemistry, 53, 7358-7367.
Organisms: Homo sapiens
Protein: CDS2 (O95674), CDS1 (Q92903)
Natural substrates and products: CTP + 1-stearoyl-2-arachidonoyl-sn-phosphatidic acid -> diphosphate + CDP-1-stearoyl-2-arachidonoyl-glycerol; CTP + 1-stearoyl-2-linoleoyl-sn-phosphatidic acid -> diphosphate + CDP-1-stearoyl-2-linoleoyl-glycerol; CTP + phosphatidate -> diphosphate + CDP-diacylglycerol (isozyme CDS1 shows no particular substrate specificity, displaying similar activities for almost all substrates tested); CTP + phosphatidate -> diphosphate + CDP-diacylglycerol (isozyme CDS2 is selective for the acyl chains at the sn-1 and sn-2 positions, the most preferred species being 1-stearoyl-2-arachidonoyl-sn-phosphatidic acid)
Substrates and products: CTP + 1,2-diarachidonoyl-sn-phosphatidic acid -> diphosphate + CDP-1,2-diarachidonoylglycerol; CTP + 1,2-diarachidonoyl-sn-phosphatidic acid -> diphosphate + CDP-1,2-diarachidonoylglycerol (50% of the activity with 1-stearoyl-2-arachidonoyl-sn-phosphatidic acid); CTP + 1,2-dilinoleoyl-sn-phosphatidic acid -> diphosphate + CDP-1,2-dilinoleoylglycerol; CTP + 1,2-dilinoleoyl-sn-phosphatidic acid -> diphosphate + CDP-1,2-dilinoleoylglycerol (20% of the activity with 1-stearoyl-2-arachidonoyl-sn-phosphatidic acid); CTP + 1,2-dioleoyl-sn-phosphatidic acid -> diphosphate + CDP-1,2-dioleoylglycerol; CTP + 1,2-dioleoyl-sn-phosphatidic acid -> diphosphate + CDP-1,2-dioleoylglycerol (less than 5% of the activity with 1-stearoyl-2-arachidonoyl-sn-phosphatidic acid); CTP + 1,2-diolinoleoyl-sn-phosphatidic acid -> diphosphate + CDP-1,2-diolinoleoylglycerol; CTP + 1-palmitoyl-2-arachidonoyl-sn-phosphatidic acid -> diphosphate + CDP-1-palmitoyl-2-arachidonoylglycerol; CTP + 1-palmitoyl-2-arachidonoyl-sn-phosphatidic acid -> diphosphate + CDP-1-palmitoyl-2-arachidonoylglycerol (65% of the activity with 1-stearoyl-2-arachidonoyl-sn-phosphatidic acid); CTP + 1-stearoyl-2-arachidonoyl-sn-phosphatidic acid -> diphosphate + CDP-1-stearoyl-2-arachidonoylglycerol; CTP + 1-stearoyl-2-docosahexaenoyl-sn-phosphatidic acid -> diphosphate + CDP-1-stearoyl-2-docosahexaenoylglycerol; CTP + 1-stearoyl-2-linoleoyl-sn-phosphatidic acid -> diphosphate + CDP-1-stearoyl-2-linoleoylglycerol; CTP + 1-stearoyl-2-linoleoyl-sn-phosphatidic acid -> diphosphate + CDP-1-stearoyl-2-linoleoylglycerol (20% of the activity with 1-stearoyl-2-arachidonoyl-sn-phosphatidic acid); CTP + 1-stearoyl-2-oleoyl-sn-phosphatidic acid -> diphosphate + CDP-1-stearoyl-2-oleoylglycerol; CTP + 1-stearoyl-2-oleoyl-sn-phosphatidic acid -> diphosphate + CDP-1-stearoyl-2-oleoylglycerol (20% of the activity with 1-stearoyl-2-arachidonoyl-sn-phosphatidic acid); CTP + phosphatidate -> diphosphate + CDP-diacylglycerol; CDS2 shows substrate specificity at both the sn-1 and sn-2 acyl chain positions. The most preferred substrate is 1-stearoyl-2-arachidonoyl-sn-phosphatidic acid; isoform CDS1 appears to have no substrate preference for 1-stearoyl-2-arachidonoyl-sn-phosphatidic acid, with variations of the sn-1 and sn-2 acyl chains resulting in no significant changes in preference; mixed micelle-based enzymatic activity with recombinant enzyme. Substrate specificity of CDS1, overview; mixed micelle-based enzymatic activity with recombinant enzyme. Substrate specificity of CDS2, overview
Metals and ions: Mg2+ (required)
Activators (+): GTP (small stimulation)
Inhibitors (-): L-alpha-phosphatidylinositol 4,5-bisphosphate (1 mol%, 80% inhibition; strongest inhibitor among the phosphatidylinositols tested); L-alpha-phosphatidylinositol 4-phosphate (1 mol%, 50% inhibition); no significant inhibition in activity when either soybean or liver phosphatidylinositol is used at equimolar concentrations with respect to substrate. Neither soy nor egg phosphatidylglycerol has any significant inhibitory effect when used at equimolar concentrations with respect to substrate. Isoform CDS1 shows no acyl chain-dependent inhibition for 1-stearoyl-2-arachidonoyl-snphosphatidylinositol, 1-stearoyl-2-linoleoyl-sn-phosphatidylinositol, or 1,2-diolinoleoyl-sn-phosphatidylinositol; phosphatidylinositol (15-20% inhibition by soybean and liver phosphatidylinositol, inhibition of CDS2 by phosphatidylinositol is acyl chain-dependent, with the strongest inhibition seen with the 1-stearoyl-2-arachidonoyl species; CDS1 shows no acyl chain-dependent inhibition; significant inhibition of isoform CDS2 by both soybean and liver PI, with 15?20% residual activity); phosphatidylinositol 4-phosphate (55% inhibition at 1 mol%); phosphatidylinositol-(4,5)-bisphosphate (80% inhibition at 1 mol%, CDS2 is inhibited by its anionic phospholipid end products, with phosphatidylinositol-(4,5)-bisphosphate showing the strongest inhibition; CDS1 is inhibited by their anionic phospholipid end products, with phosphatidylinositol-(4,5)-bisphosphate showing the strongest inhibition)
KM: for 1-stearoyl-2-linoleoyl-sn-phosphatidic acid (KM value 0.6 mol%, pH 8.0, 22°C); for 1-stearoyl-2-arachidonoyl-sn-phosphatidic acid (Km value 0.8 mol%, pH 8.0, 22°C); for 1-stearoyl-2-linoleoyl-sn-phosphatidic acid (KM value 0.9 mol%, pH 8.0, 22°C); for 1-stearoyl-2-arachidonoyl-sn-phosphatidic acid (Km value 1.4 mol%, pH 8.0, 22°C); 0.8 mol% for 1-stearoyl-2-arachidonoyl-sn-phosphatidic acid, 0.6 mol% for 1-stearoyl-2-linoleoyl-sn-phosphatidic acid, kinetics, overview; 1.4 mol% for 1-stearoyl-2-arachidonoyl-sn-phosphatidic acid, 0.9 mol% for 1-stearoyl-2-linoleoyl-sn-phosphatidic acid, kinetics, overview
kcat: 2.9 s-1 for 1-stearoyl-2-arachidonoyl-sn-phosphatidic acid (pH 8.0, 22°C); 2.9 s-1 for 1-stearoyl-2-linoleoyl-sn-phosphatidic acid (pH 8.0, 22°C); 2.9 s-1 for 1-stearoyl-2-arachidonoyl-sn-phosphatidic acid (pH 8.0, 22°C, recombinant CDS1); 2.9 s-1 for 1-stearoyl-2-linoleoyl-sn-phosphatidic acid (pH 8.0, 22°C, recombinant CDS2); 3.2 s-1 for 1-stearoyl-2-linoleoyl-sn-phosphatidic acid (pH 8.0, 22°C); 3.2 s-1 for 1-stearoyl-2-linoleoyl-sn-phosphatidic acid (pH 8.0, 22°C, recombinant CDS1); 8 s-1 for 1-stearoyl-2-arachidonoyl-sn-phosphatidic acid (pH 8.0, 22°C); 8 s-1 for 1-stearoyl-2-arachidonoyl-sn-phosphatidic acid (pH 8.0, 22°C, recombinant CDS2)
Specific activity: 2.4 µmol/min/mg (substrate 1-stearoyl-2-arachidonoyl-sn-phosphatidic acid, pH 8.0, 22°C); 4.5 µmol/min/mg (substrate 1-stearoyl-2-arachidonoyl-sn-phosphatidic acid, pH 8.0, 22°C)
Function: metabolism (the two isoforms of human CDS, CDS1 and CDS2, show different acyl chain specificities for its lipid substrate. CDS1 and CDS2 can create different CDP-DAG pools that may serve to enrich different phospholipid species with specific acyl chains); physiological function (isoforms CDS1 and CDS2 could create different CDP-diacylglycerol pools that may serve to enrich different phospholipid species with specific acyl chains. CDS1 shows no particular substrate specificity, displaying similar activities for almost all substrates tested, and shows no acyl chain-dependent inhibition. Both isoforms CDS1 and CDS2 are inhibited by their anionic phospholipid end products); physiological function (isoforms CDS1 and CDS2 could create different CDP-diacylglycerol pools that may serve to enrich different phospholipid species with specific acyl chains. CDS2 is selective for the acyl chains at the sn-1 and sn-2 positions, the most preferred species being 1-stearoyl-2-arachidonoyl-sn-phosphatidic acid. Inhibition of CDS2 by phosphatidylinositol is also acyl chain-dependent, with the strongest inhibition seen with the 1-stearoyl-2-arachidonoyl species. Both isoforms CDS1 and CDS2 are inhibited by their anionic phospholipid end products); physiological function (CDP-diacylglycerol synthases (CDS) are critical enzymes that catalyze the formation of CDP-diacylglycerol (CDP-DAG) from phosphatidic acid)
Localisation: endoplasmic reticulum (ER tubular localization); endoplasmic reticulum (GFP-tagged CDS1 shows a typical ER tubular localization when it is expressed in COS7 cells); endoplasmic reticulum (GFP-tagged CDS2 shows a typical ER tubular localization when it is expressed in COS7 cells)
pH optimum: 8 (assay at)
Temperature optimum: 22 °C (assay at room temperature)
Cloning: expression in COS-7 cell; recombinant expression of C-terminally myc-tagged and GFP-tagged CDS1 in COS7 cells; recombinant expression of C-terminally myc-tagged and GFP-tagged CDS2 in COS7 cells
Names used: CDP-diacylglycerol synthase; CDS; CDS1; CDS2

Tamura, Y.; Harada, Y.; Nishikawa, S.; Yamano, K.; Kamiya, M.; Shiota, T.; Kuroda, T.; Kuge, O.; Sesaki, H.; Imai, K.; Tomii, K.; Endo, T. Tam41 is a CDP-diacylglycerol synthase required for cardiolipin biosynthesis in mitochondria (2013), Cell Metab., 17, 709-718.
Organisms: Saccharomyces cerevisiae
Protein: CDS1 (P38221), TAM41 (P53230)
Natural substrates and products: CTP + phosphatidate -> diphosphate + CDP-diacylglycerol
Substrates and products: CTP + 1-palmitoyl-2-[12-[(7-nitro-2-1,3-benzoxadiazol-4-yl)amino]dodecanoyl]-sn-glycero-3-phosphate -> diphosphate + CDP-1-palmitoyl-2-[12-[(7-nitro-2-1,3-benzoxadiazol-4-yl)amino]dodecanoyl]glycerol (i.e. commercial substrate NBD-PA); CTP + phosphatidate -> diphosphate + CDP-diacylglycerol (NBD-phosphatidate)
Metals and ions: Co2+ (about 80% of the activity with Mg2+); Cu2+ (about 30% of the activity with Mg2+); Mg2+ (required); Mg2+ (required fro activity)
Inhibitors (-): EDTA (complete inhibition)
KM: 0.067 mM for 1-palmitoyl-2-[12-[(7-nitro-2-1,3-benzoxadiazol-4-yl)amino]dodecanoyl]-sn-glycero-3-phosphate (pH 7.5, 30°C); 0.067 mM for phosphatidate (NBD-phosphatidate, pH and temperature not specified in the publication); 0.076 mM for CTP (with NBD-phosphatidate, pH and temperature not specified in the publication); 0.76 mM for CTP (pH 7.5, 30°C)
Function: evolution (both CDP-diacylglycerol synthases Tam41 and Cds1 are highly conserved proteins, yet their origins seem to be different. The N-terminal portion of Tam41 possesses the NTase (Nucleotide Transferase) fold, which is consistent with the CDP-DAG synthase function of Tam41. In contrast, Cds1 exhibits the CDP-DAG synthase i.e. NTase activity, yet it does not contain the NTase fold. Cds1 and Tam41 have developed their own commitment to lipid biosynthetic pathways operating in two evolutionary distinct organelles, the endoplasmic reticulum and mitochondria, during evolution of eukaryotic cells); malfunction (knockout mutant DELTAtam41 cells show severe growth defects on fermentable or non-fermentable media at high temperature, steady-state levels of cytochrome c1 of complex III and cytochrome oxidase subunit IV (Cox4) of complex IV are decreased in the mutant cells. Overexpression of Art5 (a arrestin-related trafficking adaptor family member) restores the temperature-sensitive growth defects of DELTAtam41 cells completely on fermentable media but only partly on non-fermentable media, which renders the cell growth dependent on mitochondrial respiration. Overexpression of both Cds1 and Art5 rescues growth defects of pgs1DELTAtam41DELTA cells. The growth defects of DELTAtam41 at elevated temperature are suppressed by the simultaneous deletion of the ITR1 gene); metabolism (CDP-diacylglycerol synthase Cds1 resides in the endoplasmic reticulum but not in mitochondria, while CDP-diacylglycerol synthase Tam41, a highly conserved mitochondrial maintenance protein, directly catalyzes the formation of CDP-DAG from phosphatidate in the mitochondrial inner membrane); physiological function (inositol depletion by overexpressing an arrestin-related protein Art5 partially restores the defects of cell growth and cardiolipin synthesis in the absence of Tam41); physiological function (the CDP-diacylglycerol synthase Tam41 is required for cardiolipin biosynthesis in mitochondria)
Localisation: endoplasmic reticulum (isoform Cds1 is an ER-resident protein); mitochondrial inner membrane; mitochondrion (isoform Tam41 directly catalyzes the formation of CDP-diacylglycerol from phosphatidic acid in the mitochondrial inner membrane); subcellular localization analysis of CDP-diacylglycerol synthases in yeast
Variants: D220A (site-directed mutagenesis of TAM41, catalytically inactive mutant); Y130A (site-directed mutagenesis of TAM41, catalytically inactive mutant)
pH range: 7-9
Names used: CDP-DAG synthase; CDP-diacylglycerol synthase; CDS1; Tam41

Qi, Y.; Kapterian, T.S.; Du, X.; Ma, Q.; Fei, W.; Zhang, Y.; Huang, X.; Dawes, I.W.; Yang, H. CDP-diacylglycerol synthases regulate the growth of lipid droplets and adipocyte development (2016), J. Lipid Res., 57, 767-780.
Organisms: Homo sapiens, Mus musculus
Protein: CDS2 (O95674), CDS1 (Q92903) [Homo sapiens]; Cds1 (P98191), Cds2 (Q99L43) [Mus musculus]
Natural substrates and products: CTP + phosphatidate -> diphosphate + CDP-diacylglycerol [Mus musculus, Homo sapiens]
Function: malfunction (knocking down CDS1 results in the formation of giant or supersized lipid droplets in cultured cells. Depleting CDS1 almost completely blocked the differentiation of 3T3-L1 preadipocytes. The levels of many phosphatidate species are significantly increased upon knocking down CDS1, the amount of phosphatidate in the endoplasmic reticulum is dramatically increased upon knocking down CDS1, overview. The changes in phosphatidate level and localization may underlie the formation of giant lipid droplets as well as the block in adipogenesis in CDS-deficient cells) [Mus musculus]; malfunction (knocking down CDS1 results in the formation of giant or supersized lipid droplets in cultured cells. Depleting CDS2 in 3T3-L1 preadipocytes has a moderate inhibitory effect on adipocyte differentiation. Only a small number of phosphatidate species are increased upon depleting CDS2, the amount of phosphatidate in the endoplasmic reticulum is dramatically increased upon knocking down CDS2, overview. The changes in phosphatidate level and localization may underlie the formation of giant lipid droplets as well as the block in adipogenesis in CDS-deficient cells) [Mus musculus]; malfunction (knocking down CDS1 results in the formation of giant or supersized lipid droplets in cultured cells. The levels of many phosphatidate species are significantly increased upon knocking down CDS1, the amount of phosphatidate in the endoplasmic reticulum is dramatically increased upon knocking down CDS1, overview. The changes in phosphatidate level and localization may underlie the formation of giant lipid droplets as well as the block in adipogenesis in CDS-deficient cells) [Homo sapiens]; malfunction (knocking down CDS2 results in the formation of giant or supersized lipid droplets in cultured cells. Only a small number of phosphatidate species are increased upon depleting CDS2, the amount of phosphatidate in the endoplasmic reticulum is dramatically increased upon knocking down CDS2, overview. The changes in phosphatidate level and localization may underlie the formation of giant lipid droplets as well as the block in adipogenesis in CDS-deficient cells) [Homo sapiens]; physiological function (knocking down either isoform CDS1 or isoform CDS2 results in the formation of giant or supersized lipid droplets in cultured cells. Depleting CDS1 almost completely blocks the differentiation of 3T3-L1 preadipocytes. The levels of many phosphatidic acid species are significantly increased upon knocking down CDS1. The amount of phosphatidic acid in the endoplasmic reticulum is dramatically increased upon knocking down CDS1 or CDS2) [Mus musculus]; physiological function (knocking down either isoform CDS1 or isoform CDS2 results in the formation of giant or supersized lipid droplets in cultured cells. Depleting CDS2 has a moderate inhibitory effect on adipocyte differentiation. Only a small number of phosphatidic acid species are increased upon depleting CDS2. The amount of phosphatidic acid in the endoplasmic reticulum is dramatically increased upon knocking down CDS1 or CDS2) [Mus musculus]; physiological function (CDP-diacylglycerol synthases regulate the growth of lipid droplets and adipocyte development, role of CDP-diacylglycerol in lipid storage in mammals. The expansion of lipid droplets and the differentiation of preadipocytes are two important aspects of mammalian lipid storage, CDS1 and CDS2 are important regulators of lipid storage) [Mus musculus, Homo sapiens]
Localisation: endoplasmic reticulum membrane [Mus musculus, Homo sapiens]; membrane [Mus musculus, Homo sapiens]
Source tissue: 3T3-L1 cell [Mus musculus]; HeLa cell [Homo sapiens]; preadipocyte [Mus musculus]
Variants: transient siRNA knockdown of CDS1 in 3T3-L1 cells downregulates CDS1 by 48%. Knocking down CDS1 results in the formation of giant or supersized lipid droplets in cultured cells [Mus musculus]; transient siRNA knockdown of CDS1 in 3T3-L1 cells downregulates CDS2 by 90%. Knocking down CDS2 results in the formation of giant or supersized lipid droplets in cultured cells [Mus musculus]; transient siRNA knockdown of CDS1 in HeLa cells downregulates CDS1 by 81%. In siCDS2 HeLa cells, the mRNA expression of CDS1 is increased by 2.6fold, but in siCDS1 cells, the CDS2 level is unchanged. Knocking down CDS1 results in the formation of giant or supersized lipid droplets in cultured cells [Homo sapiens]; transient siRNA knockdown of CDS1 in HeLa cells downregulates CDS2 by 90%. In siCDS2 HeLa cells, the mRNA expression of CDS1 is increased by 2.6fold, but in siCDS1 cells, the CDS2 level is unchanged. Knocking down CDS2 results in the formation of giant or supersized lipid droplets in cultured cells [Homo sapiens]
Names used: CDP-DAG synthase [Mus musculus, Homo sapiens]; CDP-diacylglycerol synthase [Mus musculus, Homo sapiens]; CDS1 [Mus musculus, Homo sapiens]; CDS2 [Mus musculus, Homo sapiens]

He, Y.; Yam, C.; Pomraning, K.; Chin, J.S.; Yew, J.Y.; Freitag, M.; Oliferenko, S. Increase in cellular triacylglycerol content and emergence of large ER-associated lipid droplets in the absence of CDP-DG synthase function (2014), Mol. Biol. Cell, 25, 4083-4095.
Organisms: Schizosaccharomyces japonicus, Schizosaccharomyces japonicus yFS275, Schizosaccharomyces pombe, Schizosaccharomyces pombe 972
Protein: bbl1 (B6JVL2) [Schizosaccharomyces japonicus, Schizosaccharomyces japonicus yFS275]; SPBC13A2.03 (Q9P381) [Schizosaccharomyces pombe, Schizosaccharomyces pombe 972]
Natural substrates and products: CTP + phosphatidate -> diphosphate + CDP-diacylglycerol [Schizosaccharomyces pombe, Schizosaccharomyces japonicus, Schizosaccharomyces pombe 972, Schizosaccharomyces japonicus yFS275]
Function: evolution (Cds1 is an evolutionarily conserved protein) [Schizosaccharomyces pombe, Schizosaccharomyces japonicus]; malfunction (cycling bbl1 mutant cells deficient in the function of the endoplasmic reticlum-resident CDP-DG synthase Cds1 exhibit markedly increased triacylglycerol content and assemble large lipid droplets closely associated with the endoplasmic reticlum membranes. These unusual structures recruit the triacylglycerol synthesis machinery and grow by expansion rather than by fusion. Interfering with the CDP-DG route of phosphatidic acid utilization rewires cellular metabolism to adopt a triacylglycerol-rich lifestyle reliant on the Kennedy pathway. The bbl1 mutant enzyme is catalytically deficient, penotype, overview) [Schizosaccharomyces japonicus]; malfunction (cycling cells deficient in the function of the endoplasmic reticlum-resident CDP-DG synthase Cds1 exhibit markedly increased triacylglycerol content and assemble large lipid droplets closely associated with the endoplasmic reticlum membranes. These unusual structures recruit the triacylglycerol synthesis machinery and grow by expansion rather than by fusion. Interfering with the CDP-DG route of phosphatidic acid utilization rewires cellular metabolism to adopt a triacylglycerol-rich lifestyle reliant on the Kennedy pathway) [Schizosaccharomyces pombe]; physiological function (cycling cells deficient in the function of the ER-resident CDP-diacylglycerol synthase Cds1 exhibit markedly increased triacylglycerol content and assemble large lipid droplets closely associated with the ER membranes. These structures recruit the triacylglycerol synthesis machinery and grow by expansion rather than by fusion) [Schizosaccharomyces japonicus]; physiological function (CDP-DG synthase is responsible for a rate-limiting step in the production of phospholipids. It catalyzes condensation of phosphatidate and cytidine triphosphate, releasing the CDP-diacylglycerol and diphosphate products) [Schizosaccharomyces pombe, Schizosaccharomyces japonicus]
Localisation: endoplasmic reticulum [Schizosaccharomyces pombe, Schizosaccharomyces japonicus]
Variants: C1226T/C1227T/P363S (construction of loss-of-function mutation in CDP-DG synthase in Schizosaccharomyces japonicus bbl1 mutant cells, the mutation triggers abnormal lipid droplet biogenesis and triacylglycerol accumulation. The P363S mutation in the Cds1 enzyme leads to a reduction in its CDP-DG synthase activity and potential shunting of a bulk of cellular phosphatidate into triacylglycerol biosynthesis through the DG pathway. The cds1bbl1 mutation is recessive, since introduction of the wild-type gene as an extra copy fully rescues the phenotype of bbl1 cells. Mutant bbl1 phenotype, overview) [Schizosaccharomyces japonicus]
Temperature optimum: 36 °C (assay at) [Schizosaccharomyces pombe, Schizosaccharomyces japonicus]
Names used: CDP-DG synthase [Schizosaccharomyces pombe, Schizosaccharomyces japonicus]; CDS1 [Schizosaccharomyces pombe, Schizosaccharomyces japonicus]; SJAG_00426 [Schizosaccharomyces japonicus]